MNXR105856: Y+LAT2 Utilized transport

Reaction: L-histidine [side 1] + Na(+) [side 2] + L-phenylalanine [side 2] = L-histidine [side 2] + Na(+) [side 1] + L-phenylalanine [side 1]
Mass and charge balanced. Transport between compartments.
Compounds:
- L-histidine (MNXM1107769; chebi:57595), C6H9N3O2, charge 0, SMILES [NH3+][C@@H](CC1=CNC=N1)C(=O)[O-]
- Na(+) (MNXM27; chebi:29101), Na, charge 1, SMILES [Na+]
- L-phenylalanine (MNXM741664; chebi:58095), C9H11NO2, charge 0, SMILES [NH3+][C@@H](CC1=CC=CC=C1)C(=O)[O-]

The same reaction in each source database:
- BiGG r1945 (Y+LAT2 Utilized transport): Sodium [cytosol] + L-Phenylalanine [cytosol] + L-Histidine [extracellular] = L-Histidine [cytosol] + Sodium [extracellular] + L-Phenylalanine [extracellular]
- VMH r1945: Sodium [extracellular] + L-histidine [cytosol] + L-phenylalanine [extracellular] => Sodium [cytosol] + L-histidine [extracellular] + L-phenylalanine [cytosol]
